Curated chemical-gene interactions, Comparative Toxicogenomics Database
Organism: Bubalus bubalis

The compound results in decreased activity of protein:
- ACHE, BCHE (PMID 2364259)

Compound: Dichlorvos (MeSH D004006)
